NTE family protein RssA (rssA, b1234, UniProt P0AFR0)

Organism: Escherichia coli K-12 MG1655
General function: phosphatidylcholine metabolic process

Gene Ontology:
Function: hydrolase activity; lysophospholipase activity; phosphatidylcholine metabolic process